MNXR158823: HMR 6363

Reaction: 2 Na(+) [side 1] + 2'-deoxyadenosine [side 1] = 2 Na(+) [side 2] + 2'-deoxyadenosine [side 2]
Mass and charge balanced. Transport between compartments.

The same reaction in each source database:
- BiGG HMR_6363 (HMR 6363): Deoxyadenosine [cytosol] + 2 Sodium [cytosol] = Deoxyadenosine [extracellular] + 2 Sodium [extracellular]
- VMH HMR_6363: 2 Sodium [extracellular] + 2-deoxyadenosine [extracellular] => 2 Sodium [cytosol] + 2-deoxyadenosine [cytosol]
